Pathway figure: Model for WIP1 involvement in tumorigenesis and in therapeutic response
Paper: WIP1 phosphatase as pharmacological target in cancer therapy. Soňa Pecháčková, et al. J Mol Med (Berl). 2017;95(6):589-599. PMC5442293, Fig. 3

Caption: Model for WIP1 involvement in tumorigenesis and in therapeutic response. Activation of oncogenes (such as RAS and MYC) causes replication stress, stimulates p53 activity, and results in permanent cell cycle arrest called oncogene-induced senescence (OIS). Inactivating mutation of TP53, overexpression of WIP1, or amplification of PPM1D leads to suppression of p53 pathway, disables establishment of OIS, and promotes tumor formation. Inhibition of WIP1 does not affect proliferation of cancer cells with mutant TP53 whereas it allows partial reactivation of p53 pathway in cells with wild-type TP53 slowing down their proliferation. Combination of WIP1 inhibition with MDM2 antagonist nutlin-3 or with DNA damage-inducing chemotherapy allows maximal activation of p53 pathway leading to induction of cell death or senescence and preventing tumor growth
